PAXIP1-associated protein 1
KEGG ortholog K14973
Symbol: PA1

## Functional classification
* KEGG Orthology (KO) > Brite Hierarchies > Protein families: genetic information processing > Chromosome and associated proteins
* Chromosome and associated proteins > Eukaryotic type > Histone modification proteins > HMT complexes > MLL3/MLL4 complex

## Genes in model organisms
* Homo sapiens (human): PAGR1
* Mus musculus (house mouse): Pagr1a
* Rattus norvegicus (rat): Pagr1
* Danio rerio (zebrafish): pagr1

## References
* Cho YW et al. PTIP associates with MLL3- and MLL4-containing histone H3 lysine 4 methyltransferase complex. J Biol Chem 282:20395-406 (2007) doi:10.1074/jbc.M701574200
